varespladib
Echis carinatus, Comparative Toxicogenomics Database, MeSH C117948

Effects on cell and tissue processes:
- varespladib results in decreased phospholipase A2 activity (PMID 27571102)
